Ortholog: benzylsuccinate synthase gamma subunit
KEGG ortholog K29041
Symbol: bssC
EC: 4.1.99.11

Pathways:
  Toluene degradation (map00623)
  Metabolic pathways (map01100)
  Microbial metabolism in diverse environments (map01120)
  Degradation of aromatic compounds (map01220)

Modules:
  Toluene degradation, anaerobic, toluene => benzoyl-CoA (M00418)
